A KEGG ortholog group

Reactions catalysed:
- 2,5-Dichlorohydroquinone + FADH2 + Oxygen <=> 5-Chloro-2-hydroxy-p-benzoquinone + FAD + H2O + Cl- (R05446)
- 2,4,5-Trichlorophenol + FADH2 + Oxygen <=> 2,5-Dichloro-p-benzoquinone + FAD + H2O + Cl- (R05447)
- 2,4,6-Trichlorophenol + FADH2 + Oxygen <=> 2,6-Dichloro-p-benzoquinone + FAD + H2O + Cl- (R05449)
- FADH2 + NAD+ <=> FAD + NADH + H+ (R09748)

Pathways:
- Chlorocyclohexane and chlorobenzene degradation (map00361)
- Riboflavin metabolism (map00740)
- Metabolic pathways (map01100)
- Microbial metabolism in diverse environments (map01120)

Functional classification:
- Enzymes > 1. Oxidoreductases > 1.5  Acting on the CH-NH group of donors > 1.5.1  With NAD+ or NADP+ as acceptor > 1.5.1.37  FAD reductase (NADH)

This ortholog is flavin reductase.
KEGG ortholog K15245
Symbol: tftC, tcpX
EC: 1.5.1.37

Cross-references:
- COG: COG1853

References:
- Webb BN et al. Characterization of chlorophenol 4-monooxygenase (TftD) and NADH:FAD oxidoreductase (TftC) of Burkholderia cepacia AC1100. J Biol Chem 285:2014-27 (2010) doi:10.1074/jbc.M109.056135
- Li J et al. Novel gene clusters and metabolic pathway involved in 3,5,6-trichloro-2-pyridinol degradation by Ralstonia sp. strain T6. Appl Environ Microbiol 79:7445-53 (2013) doi:10.1128/AEM.01817-13
